Enzyme: CK2
Species: Oryctolagus cuniculus
Database: iPTMnet
Note: the organism is that of the substrates

Substrates (phosphorylation sites) (6):
- CACNA1S (calcium voltage-gated channel subunit alpha1 S): T1579 (UniProt); PMID 20937870
- EEF1B2 (eukaryotic translation elongation factor 1 beta 2): S106 (UniProt); PMID 8547318
- EIF2S2 (eukaryotic translation initiation factor 2 subunit beta): S67 (UniProt); PMID 8024572
- FKBP4 (FKBP prolyl isomerase 4): T143 (UniProt); PMID 9405642
- GYS1 (glycogen synthase 1): S657 (UniProt); PMID 2820993
- TNNT2 (troponin T2, cardiac type): S2 (UniProt); PMID 7458911
